2,2-bis(4-hydroxyphenyl)-1,1,1-trichloroethane
Xenopus laevis, Comparative Toxicogenomics Database, MeSH C404910

Interactions in context:
- 2,2-bis(4-hydroxyphenyl)-1,1,1-trichloroethane inhibits the reaction [[6-fluorotestosterone co-treated with Norgestrel] binds to and results in increased activity of AR.L protein] (PMID 33049310)
- 2,2-bis(4-hydroxyphenyl)-1,1,1-trichloroethane binds to and results in increased activity of ESR2.L protein (PMID 33049310)
